# alpha,alpha-trehalose phosphorylase (configuration-retaining)
KEGG ortholog K22248
Symbol: TP
EC: 2.4.1.231
